Schematic representation of a plant cell with the major components involved in symbiotic signaling and defense signaling
How membranes shape plant symbioses: signaling and transport in nodulation and arbuscular mycorrhiza. Laure Bapaume, et al. Front Plant Sci. 2012;3:223. PMC3464683, F3

Schematic representation of a plant cell with the major components involved in symbiotic signaling and defense signaling. The central vacuole has been omitted for clarity. Solid arrows indicate transport fluxes whereas dashed arrows represent signaling pathways. Receptor complexes involving LysM proteins originate from different plant species. Perception of bacterial peptidoglycan (PGN) is represented by CERK1, LYM1, and LYM3 of Arabidopsis. Chitin perception is represented by rice proteins CERK1 and CEBiP. The nod factor receptors (NFR1 and NFR5) are from L. japonicus, whereas the elusive nature of the myc factor receptors (MFR1 and MFR2) is shown with question marks. The common SYM pathway is represented by SYMRK, NENA, NUP85, NUP133, CASTOR, POLLUX, CCAMK, and CYCLOPS from L. japonicus. The remaining components (MCA8, SIP2, FLOT4, PUB1, SYMREM1, SINA4, and HMGR1) were described in M. truncatula or L. japonicus, except for PDR1 that was discovered in petunia. See Table and the main text for more information on the respective genes and their function in symbiosis.

Text mining of the figure suggests these Homo sapiens genes: REM1, NUP133, NUP85
